Reaction: acetyl-CoA + N-terminal L-methionyl-L-tryptophan residue = N-terminal N(alpha)-acetyl-L-methionyl-L-tryptophan residue + CoA
Not balanced or not checked.

The same reaction in each source database:
- MetaCyc: acetyl-CoA + an N-terminal-L-methionyl-L-tryptophyl-[protein] => an N-terminal Nalpha-acetyl-L-methionyl-L-tryptophyl-[protein] + coenzyme A + H+

Names: N-terminal methionine N(alpha)-acetyltransferase NatC
EC numbers: 2.3.1.256 (N-terminal methionine N(alpha)-acetyltransferase NatC)
Source identifiers: MetaCyc RXN-17857
MetaNetX MNXR121209
